Kinetic measurements of one enzymatic reaction
Halobacterium mediterranei: D-2-hydroxyacid dehydrogenase (NAD+) (EC 1.1.1.345), ddh (Q2VEQ7). Source: A new D-2-hydroxyacid dehydrogenase with dual coenzyme-specificity from Haloferax mediterranei, sequence analysis and heterologous overexpression (PMID 17049749).
  forward direction; rate law Michaelis-Menten; recombinant; pH 8.5, 40 °C; Vmax/Km(3-Methyl-2-oxopentanoate) 1.433 ± 0.05 s^-1 g^-1, concentration(NADH) 0.0003 M, Vmax 1.7e-05 ± 5e-07 katal g^-1, concentration(3-Methyl-2-oxopentanoate) 0.0005 to 0.03 M, Km(3-Methyl-2-oxopentanoate) 0.0119 ± 0.0007 M
  forward direction; rate law Michaelis-Menten; recombinant; pH 8.5, 40 °C; concentration(NADH) 2e-05 to 0.0003 M, Vmax 2.05e-05 ± 1.167e-06 katal g^-1, Km(NADH) 0.00033 ± 3e-05 M, Vmax/Km(NADH) 61.33 ± 2.167 s^-1 g^-1, concentration(3-Methyl-2-oxopentanoate) 0.025 M

Reaction: NADH + H+ + 3-Methyl-2-oxopentanoate <-> NAD+ + D-2-Hydroxy-3-methylpentanoate (SABIO-RK)
MetaNetX Reaction: MNXR172518